Regulator: CRH
Type: protein
Organism: Homo sapiens
Identifier: P06850
Protein name: Corticotropin-releasing hormone

Targets:
CRH up-regulates CRHR1 by binding. PMID 11416224
CRH up-regulates the activity of CRHR2 by binding. PMID 23504413
CRH increases the expression of KRT1 by transcriptional regulation (indirect). PMID 15787816
CRH represses the expression of KRT14 by transcriptional regulation. PMID 15468147